Betaentomopoxvirus virion core cysteine protease
KEGG ortholog K27824
